# Arsenic triglutathione
KEGG compound C22431

## Properties
* Formula: C30H48AsN9O18S3
* Exact mass: 993.1495
* Mol weight: 993.8682

## Reactions
* S-Adenosyl-L-methionine + Arsenic triglutathione + Thioredoxin + 2 H2O <=> S-Adenosyl-L-homocysteine + Methanearsonous acid + 3 Glutathione + Thioredoxin disulfide (R12917, EC 2.1.1.137)
* 2 S-Adenosyl-L-methionine + Arsenic triglutathione + 2 Thioredoxin + H2O <=> 2 S-Adenosyl-L-homocysteine + Dimethylarsinous acid + 3 Glutathione + 2 Thioredoxin disulfide (R12918, EC 2.1.1.137)
* 3 S-Adenosyl-L-methionine + Arsenic triglutathione + 3 Thioredoxin <=> 3 S-Adenosyl-L-homocysteine + Trimethylarsane + 3 Glutathione + 3 Thioredoxin disulfide (R12919, EC 2.1.1.137)
